Reaction: all-trans-phytoene (MNXM1370263) = 9,9'-di-cis-zeta-carotene (MNXM2796)
Not balanced or not checked.
Compounds:
- all-trans-phytoene (MNXM1370263; chebi:8191), C40H64, charge 0, SMILES CC(C)=CCC/C(C)=C/CC/C(C)=C/CC/C(C)=C/C=C/C=C(\C)CC/C=C(\C)CC/C=C(\C)CCC=C(C)C
- 9,9'-di-cis-zeta-carotene (MNXM2796; chebi:48716), C40H60, charge 0, SMILES CC(C)=CCC/C(C)=C/CC/C(C)=C\C=C\C(C)=C\C=C\C=C(C)\C=C\C=C(\C)CC/C=C(\C)CCC=C(C)C

The same reaction in each source database:
- ModelSEED: Phytoene = 4 H+ + 9,9'-Di-cis-zeta-carotene

Names: RXN1F-347; reac_1196; rxn1461_p

Source identifiers: ModelSEED rxn31005, ModelSEED rxn32040
MetaNetX MNXR179570
